# menD, 2-succinyl-5-enolpyruvyl-6-hydroxy-3-cyclohexene-1-carboxylate synthase; SEPHCHC synthase (Escherichia coli K-12)

Lipid-related gene in the LIPID MAPS Proteome Database (LMP007707). Gene ID 946720. UniProt P17109.

Synonyms: ECK2258; JW5374
Summary: Mistakenly thought to be SHCHC synthase (Jiang, 2007). [More information is available at EcoGene: EG10579]. The menD gene product catalyzes the first committed step in the biosynthesis of menaquinone. [More information is available at EcoCyc: EG10579].
Biophysicochemical Properties: Kinetic parameters: KM=53 nM for isochorismate (at 22.5 degrees Celsius and pH 7.8) {ECO:0000269 PubMed:14621995, ECO:0000269 PubMed:17760421}; KM=1.5 uM for 2-oxoglutarate (at 22.5 degrees Celsius and pH 7.8) {ECO:0000269 PubMed:14621995, ECO:0000269 PubMed:17760421}; KM=2.4 uM for thiamine diphosphate (at 22.5 degrees Celsius and pH 7.8) {ECO:0000269 PubMed:14621995, ECO:0000269 PubMed:17760421}; KM=80 uM for magnesium ions (at 22.5 degrees Celsius and pH 7.8) {ECO:0000269 PubMed:14621995, ECO:0000269 PubMed:17760421}; pH dependence: Optimum pH is 7-8. {ECO:0000269 PubMed:14621995, ECO:0000269 PubMed:17760421};
Catalytic Activity: Isochorismate + 2-oxoglutarate = 5- enolpyruvoyl-6-hydroxy-2-succinyl-cyclohex-3-ene-1-carboxylate + CO(2). {ECO:0000255 HAMAP-Rule:MF_01659, ECO:0000269 PubMed:17760421}.
Cofactor: Name=Mg(2+); Xref=ChEBI:CHEBI:18420; Evidence={ECO:0000255 HAMAP-Rule:MF_01659}; Name=Mn(2+); Xref=ChEBI:CHEBI:29035; Evidence={ECO:0000255 HAMAP-Rule:MF_01659};
Cofactor: Name=thiamine diphosphate; Xref=ChEBI:CHEBI:58937; Evidence={ECO:0000255 HAMAP-Rule:MF_01659}; Note=Binds 1 thiamine pyrophosphate per subunit. {ECO:0000255 HAMAP-Rule:MF_01659};
Function: Catalyzes the thiamine diphosphate-dependent decarboxylation of 2-oxoglutarate and the subsequent addition of the resulting succinic semialdehyde-thiamine pyrophosphate anion to isochorismate to yield 2-succinyl-5-enolpyruvyl-6-hydroxy-3- cyclohexene-1-carboxylate (SEPHCHC). {ECO:0000255 HAMAP- Rule:MF_01659, ECO:0000269 PubMed:17760421}.
Induction: By isopropyl-beta-D-thiogalactoside (IPTG). {ECO:0000269 PubMed:1459959}.
Pathway: Quinol/quinone metabolism; 1,4-dihydroxy-2-naphthoate biosynthesis; 1,4-dihydroxy-2-naphthoate from chorismate: step 2/7. {ECO:0000255 HAMAP-Rule:MF_01659}.
Pathway: Quinol/quinone metabolism; menaquinone biosynthesis. {ECO:0000255 HAMAP-Rule:MF_01659}.
Similarity: Belongs to the TPP enzyme family. MenD subfamily. {ECO:0000255 HAMAP-Rule:MF_01659, ECO:0000305}.
Subunit: Homodimer. {ECO:0000255 HAMAP-Rule:MF_01659, ECO:0000269 PubMed:14621995, ECO:0000269 PubMed:16511076}.
KEGG pathways: Biosynthesis of secondary metabolites; Metabolic pathways; Ubiquinone and other terpenoid-quinone biosynthesis
BioCyc pathways: 1,4-dihydroxy-2-naphthoate biosynthesis I; superpathway of chorismate metabolism; superpathway of demethylmenaquinol-8 biosynthesis; superpathway of menaquinol-8 biosynthesis I
GO function: 2-succinyl-5-enolpyruvyl-6-hydroxy-3-cyclohexene-1-carboxylic-acid synthase activity (IDA); metal ion binding (IEA); thiamine pyrophosphate binding (IDA)
GO process: menaquinone biosynthetic process (IMP)
Domains: Menaquinone biosynthesis protein MenD; Thiamin diphosphate-binding fold; Thiamine pyrophosphate enzyme, C-terminal TPP-binding; Thiamine pyrophosphate enzyme, N-terminal TPP-binding domain